Type: complex
Organism: Homo sapiens

Curated causal relations that act on it:
- ATP8B4 (Probable phospholipid-transporting ATPase IM) is a component of [this complex].
  Evidence (PMID 30509129; Homo sapiens): P4-ATPases, a subfamily of the P-type ATPase super-family, are conserved in all eukaryotes (Table 1) (33, 34). P4-ATPases form heteromeric complexes with members of the CDC50 protein family. CDC50 proteins are reminiscent of the β-subunit of oligomeric P2C-ATPases such as Na+/K+ and H+/K+ pumps, another subfamily of the P-type ATPase superfamily (Fig. 1) (18, 35–38). Most human P4-ATPases form heterodimers with CDC50 proteins, which contain 2 transmembrane (TM) segments and a glycosylated exoplasmic domain (Fig. 1) (25, 29, 37, 39–41). Mammalian CDC50A and CDC50B seem to be expressed in many tissues, whereas CDC50C is specifically expressed in spermatocytes and spermatids
- TMEM30B (Cell cycle control protein 50B) is a component of [this complex].
  Evidence (PMID 30509129; Homo sapiens): P4-ATPases, a subfamily of the P-type ATPase super-family, are conserved in all eukaryotes (Table 1) (33, 34). P4-ATPases form heteromeric complexes with members of the CDC50 protein family. CDC50 proteins are reminiscent of the β-subunit of oligomeric P2C-ATPases such as Na+/K+ and H+/K+ pumps, another subfamily of the P-type ATPase superfamily (Fig. 1) (18, 35–38). Most human P4-ATPases form heterodimers with CDC50 proteins, which contain 2 transmembrane (TM) segments and a glycosylated exoplasmic domain (Fig. 1) (25, 29, 37, 39–41). Mammalian CDC50A and CDC50B seem to be expressed in many tissues, whereas CDC50C is specifically expressed in spermatocytes and spermatids

Regulated entity: ATP8B4-CDC50B P4-ATPase complex
Identifier: SIGNOR-C676
Members: ATP8B4, TMEM30B